References for The Artificial Water Channel (AWC) Family (TC 1.D.291)
============================================================

Huang, L.B., D.D. Su, A. Hardiagon, I. Kocsis, A. van der Lee, F. Sterpone, M. Baaden, and M. Barboiu. (2024). Water-Pore Flow Permeation through Multivalent H-Bonding Pyridine-2,6-dicarboxamide-histamine/Histidine Water Channels. J. Am. Chem. Soc. [Epub: Ahead of Print]